# CmbR regulon

Organism: Streptococcus sanguinis SK36
Source: RegPrecise 3
Regulator type: Transcription factor
Regulation mode: repressor (activator)
Size: 13 genes in 5 operons
Method: comparative genomics reconstruction; positions are relative to the first gene's start codon

Regulated operons:
- tcyB-tcyC. Sites: GTGATATACTTTTCTTATCGC at -250 (score 5.4); GTGATAAGAAAAATATATTAG at -228 (score 5.3). Genes: tcyB (SSA_1868): Cystine ABC transporter, permease protein; tcyC (SSA_1867): Cystine ABC transporter, ATP-binding protein.
- gshT. Site: CTGATAAAGAAAAGCTATCAC at -100 (score 4.8). Genes: gshT (SSA_0588): Predicted glutathione ABC transporter, substrate-binding protein.
- tcyD-SSA_2103-tcyD-tcyE-tcyF-tcyG-tcyH. Sites: TTGATAAAAATTACCTATCTC at -194 (score 5.3); TTGATAAATATTTTTAATCAG at -59 (score 5.1). Genes: tcyD (SSA_2105): Predicted uroporphyrinogen-III decarboxylase; SSA_2103: Hypothetical protein; tcyD (SSA_2102): Predicted uroporphyrinogen-III decarboxylase; tcyE (SSA_2101): Predicted cysteine ABC transporter, substrate-binding protein; tcyF (SSA_2099): Predicted cysteine ABC transporter, permease protein 1; tcyG (SSA_2098): Predicted cysteine ABC transporter, permease protein 2; tcyH (SSA_2097): Predicted cysteine ABC transporter, ATP-binding protein.
- metE-metF. Site: GTCATAATTTCTACCTATAGC at -182 (score 4.3). Genes: metE (SSA_0416): 5-methyltetrahydropteroyltriglutamate--homocysteine methyltransferase (EC 2.1.1.14); metF (SSA_0417): 5,10-methylenetetrahydrofolate reductase (EC 1.5.1.20).
- yvdE. Site: CTGATAAAAAATTTTTATAAC at -100 (score 5.8). Genes: yvdE (SSA_2164): Predicted glutamine amidotransferase, class I.

Biological process: Cysteine metabolism
Effector: O-acetyl-L-serine
Regulator family: LysR
Regulator locus tag: SSA_1068
Regulog: CmbR - Streptococcaceae
